Text mining of the figure suggests these Homo sapiens genes: ADCYAP1R1, KLF6, DUSP2, PSMG1, TF, TGFB1, TGFB2, TGFB3, PARP1, EPRS1, FGA, FGB, FGG

Caption: The “circulating wound” model. Clonal platelets and microvesicles generate an excessive release of tissue factor (TF), which occurs after tissue and vascular lesions. The triggering of the coagulation cascade results in an increased generation of thrombin, which acts as a protease and activates protease-activated receptors (PARs). PARs perform multiple functions: they rapidly convert functional fibrinogen into fibrin (by making the fibrinogen binding sites on platelets disappear, PFR), promote vasoconstriction, and ensure the platelets are activated. Signalling crosstalk with the TGF-beta pathway contributes to the genesis of inflammation and fibrosis.
Paper: Platelets Contribution to Thrombin Generation in Philadelphia-Negative Myeloproliferative Neoplasms: The “Circulating Wound” Model. Alessandro Lucchesi, et al. Int J Mol Sci. 2021 Nov;22(21):11343. PMC8583863, F1
Pathway figure: Platelets Contribution to Thrombin Generation in Philadelphia-Negative Myeloproliferative Neoplasms: The “Circulating Wound” Model
